MNXR199889: reaction in the MetaNetX namespace

Reaction: an oxidized AprM electron-transfer protein + a menaquinol = a reduced AprM electron-transfer protein + a menaquinone
Not balanced or not checked.
Compounds:
- an oxidized AprM electron-transfer protein (MNXM1566527; metacycM:Oxidized-AprM)
- a menaquinol (MNXM736185; metacycM:Menaquinols), C16H17O2*, charge 0, SMILES [*]C/C(C)=C/CC1=C(C)C(O)=C2C=CC=CC2=C1O
- a reduced AprM electron-transfer protein (MNXM1566593; metacycM:Reduced-AprM)
- a menaquinone (MNXM732747; metacycM:Menaquinones), C16H15O2*, charge 0, SMILES [*]C/C(C)=C/CC1=C(C)C(=O)C2=CC=CC=C2C1=O

The same reaction in each source database:
- MetaCyc RXN-23217: a reduced AprM electron-transfer protein + a menaquinone => an oxidized AprM electron-transfer protein + a menaquinol
